MNXR133143: primary-amine oxidase

Reaction: compound 0066903 (MNXM166406) + NH4(+) (MNXM729302) + H2O2 (MNXM732620) = H(+) (MNXM1) + 4-methoxyphenylethylamine (MNXM37608) + O2 (MNXM735438) + H2O (WATER)
Mass and charge balanced.
Compounds:
- compound 0066903 (MNXM166406; envipathM:650babc9-9d68-4b73-9332-11972ca26f7b/compound/e947d2ee-3f99-444f-9e5a-e4397fbb4c10), C9H10O2, charge 0, SMILES COC1=CC=C(CC=O)C=C1
- NH4(+) (MNXM729302; chebi:28938), H4N, charge 1, SMILES [H][N+]([H])([H])[H]
- H2O2 (MNXM732620; chebi:16240), H2O2, charge 0, SMILES [H]OO[H]
- H(+) (MNXM1; mnx:PROTON), H, charge 1, SMILES [H+]
- 4-methoxyphenylethylamine (MNXM37608; chebi:266039), C9H13NO, charge 0, SMILES COC1=CC=C(CCN)C=C1
- O2 (MNXM735438; chebi:15379), O2, charge 0, SMILES O=O
- H2O (WATER; mnx:WATER), H2O, charge 0, SMILES [H]O[H]
EC numbers: 1.4.3.21 (primary-amine oxidase)

The same reaction in each source database:
- SABIO-RK 7036: H2O + O2 + 4-Methoxyphenylethylamine = NH3 + H2O2 + 4-Methoxyphenylacetaldehyde
